Relations of Homo sapiens KIF18A in Comparative Toxicogenomics Database, through Pathway Commons
This database curates links between chemicals and genes. Its gene-to-gene pairs are inferred by rule, often only because both genes are linked to the same chemical, so the cited papers may not show a direct effect.

KIF18A has its expression controlled by ESR1 [PMID 18310284]; ESR2 [PMID 18310284]; NOG [PMID 27188386].
KIF18A has its state changed by AQP7 [PMID 11972053, 32406909]; AQP9 [PMID 11972053, 19341753, 32406909]; AS3MT [PMID 28537708, 32406909]; CTSL [PMID 23968587, 32406909]; GSTO1 [PMID 16930657, 32406909]; PNP [PMID 12928150, 19248796, 32406909]; SLCO1B1 [PMID 16479312, 32406909].
KIF18A is affected by (-)-epigallocatechin 3-gallate [PMID 22079256]; 17beta-estradiol [PMID 19167446, 26372666]; 2,2',4,4'-Tetrabromodiphenyl ether [PMID 31173147]; Enterolactone [PMID 19167446]; FR900359 [PMID 37730182]; N(alpha)-methyl-L-tryptophan [PMID 31054353]; N-Nitrosopyrrolidine [PMID 32234424]; Resveratrol [PMID 19167446]; aflatoxin B1 [PMID 19770486, 20106945, 27153756, 32234424]; all-trans-retinoic acid [PMID 33167477]; arsenite(3-) [PMID 32406909]; azathioprine [PMID 22623647]; benzo[a]pyrene diol epoxide I [PMID 19150397, 20382639]; bisphenol A [PMID 25181051, 29275510, 34947998, 35667523]; cadmium atom [PMID 35301059]; caffeine [PMID 35688186]; calcitriol [PMID 21592394]; cisplatin [PMID 27392435]; cobalt dichloride [PMID 19376846]; copper(II) oxide [PMID 22077320]; copper(II) sulfate [PMID 19549813]; coumestrol [PMID 18310284, 19167446]; cyclosporin A [PMID 19770486, 20106945, 21632981]; dicrotophos [PMID 28302478]; dorsomorphin [PMID 27188386].
KIF18A is affected by doxorubicin [PMID 30031762]; hydrogen peroxide [PMID 20044591]; hydroquinone [PMID 23416264]; lead(0) [PMID 28903495]; leflunomide [PMID 28988120]; ochratoxin A [PMID 29098329]; paracetamol [PMID 22230336]; perfluorooctanoic acid [PMID 36326898]; phenanthridone [PMID 28209915]; piroxicam [PMID 21858171]; potassium chromate [PMID 22079256]; propanal [PMID 26079696]; quercetin [PMID 21632981]; sulforaphane [PMID 31838189]; sunitinib [PMID 31533062]; testosterone [PMID 21592394]; trichostatin A [PMID 26272509, 27188386]; triclosan [PMID 30510588]; valproic acid [PMID 28001369, 29154799].
KIF18A is in a complex with G3BP1; NUMA1.